Thenoyltrifluoroacetone
Mus musculus, Comparative Toxicogenomics Database, MeSH D013804

Interactions in context:
- Thenoyltrifluoroacetone inhibits the reaction [Sodium Chloride results in increased expression of PTGS2 protein] (PMID 16024921)

Effects on cell and tissue processes:
- Thenoyltrifluoroacetone inhibits the reaction [Lipopolysaccharides results in increased positive regulation of reactive oxygen species biosynthetic process], in RAW 264.7 Cells (PMID 29906494)
